A KEGG ortholog group

Pathways:
  RNA degradation (map03018)

Functional classification:
  KEGG Orthology (KO) > Brite Hierarchies > Protein families: genetic information processing > Messenger RNA biogenesis
  Messenger RNA biogenesis > Eukaryotic type > mRNA degradation factors > 3'-5' decay > Core exosome factors
  Messenger RNA biogenesis > Prokaryotic type > Archeal mRNA degradation factors > Exosome components > Cofactors

Name of this ortholog: exosome complex component RRP42
KEGG ortholog K12589
Symbol: RRP42, EXOSC7

Genes in model organisms:
  Homo sapiens (human): EXOSC7
  Mus musculus (house mouse): Exosc7
  Drosophila melanogaster (fruit fly): Rrp42
  Caenorhabditis elegans (nematode): exos-7
  Saccharomyces cerevisiae (budding yeast): RRP42
  Arabidopsis thaliana (thale cress): AT3G07750
  Rattus norvegicus (rat): Exosc7
  Danio rerio (zebrafish): exosc7
  Schizosaccharomyces pombe (fission yeast): rrp42
  Oryza sativa japonica (Japanese rice): 4352037

References:
  Wang HW et al. Architecture of the yeast Rrp44 exosome complex suggests routes of RNA recruitment for 3' end processing. Proc Natl Acad Sci U S A 104:16844-9 (2007) doi:10.1073/pnas.0705526104
  Mitchell P et al. The exosome: a conserved eukaryotic RNA processing complex containing multiple 3'- 5' exoribonucleases. Cell 91:457-66 (1997) PMID:9390555
